mfsd2ab (ZFIN:ZDB-GENE-040801-89)
Organism: Danio rerio
Type: Gene Ontology causal activity model

Annotated activities:
- mfsd2ab acts causally upstream of or within lysophospholipid transport [direct assay: PMID 26005868]